Gallate (cpd01020) in ModelSEED biochemistry

formula C7H5O5, charge -1, mass 169.0; SMILES O=C([O-])c1cc(O)c(O)c(O)c1; InChIKey LNTHITQWFMADLM-UHFFFAOYSA-M

Synonyms: 3,4,5-Trihydroxybenzoate; 3,4,5-Trihydroxybenzoic acid; 3,4,5-trihydroxybenzoate; 3,4,5-trihydroxybenzoic acid; Gallic acid; Pyrogallol-5-carboxylic acid; gallic acid; pyrogallol-5-carboxylate

KEGG C01424; MetaCyc CPD-183; ChEBI 16918; BiGG ga

Formed in:
- H2O + Digallate => H+ + 2 Gallate (rxn00040, EC 3.1.1.20)
- Protocatechuate => Gallate (rxn01198)
- Gallate [inside] <=> Gallate [outside] (rxn12797)
- H+ [outside] + Gallate [outside] <=> H+ [inside] + Gallate [inside] (rxn12798)
- 3,5-didehydroshikimate => Gallate (rxn22450)
- 3,4,6-trihydroxy-cis-cinnamate => Gallate (rxn28418)
- 3-Dehydroshikimate => 2 H+ + Gallate (rxn28419)
- 3-O-Methylgallate + THF-GLU-N <=> Gallate (rxn40901, EC 2.1.1.341)
- Pyrogallol [inside] + Gallate [outside] <=> Pyrogallol [outside] + Gallate [inside] (rxn58506)
Consumed in:
- H+ + Gallate => CO2 + Pyrogallol (rxn02324, EC 4.1.1.59)
- UDP-glucose + Gallate <=> UDP + beta-Glucogallin (rxn02361, EC 2.4.1.136)
- O2 + Gallate => H2O + H+ + 2-Pyrone-4,6-dicarboxylate (rxn02532, EC 1.13.11.3)
- O2 + Gallate => 2 H+ + 4-Carboxy-2-hydroxyhexa-2,4-dienedioate (rxn02533, EC 1.13.11.8)
- Methanol + Gallate => H2O + 3-O-Methylgallate (rxn02534)
- O2 + Gallate <=> 2 H+ + 4-oxalomesaconate (keto form) (rxn12706)
- 5-Methyltetrahydrofolate + Gallate => Tetrahydrofolate + 3-O-Methylgallate (rxn16131, EC 2.1.1.-)
- O2 + Gallate => 2 H+ + 4-Oxalomesaconate (rxn16409, EC 1.13.11.57)
- Gallate + UDP-GLUCOSE <=> UDP + beta-Glucogallin (rxn19756, EC 2.4.1.136)
- O2 + Gallate => 2 H+ + 4-Carboxy-2-hydroxy-cis,cis-muconate (rxn39406)